3-O-methylphospho-alpha-D-Man-(1->2)-alpha-D-Man-(1->2)-alpha-D-Man-(1->3)-alpha-D-Man-(1->3)-[alpha-D-Man-(1->2)-alpha-D-Man-(1->2)-alpha-D-Man-(1->3)-alpha-D-Man-(1->3)]n-alpha-D-Man-(1->3)-alpha-D-Man-(1->3)-alpha-D-GlcNAc-diphospho-ditrans,octacis-undecaprenol (cpd34910) in ModelSEED biochemistry

formula C166H275NO101P3R, charge -3; SMILES COP(=O)([O-])O[C@@H]1[C@H](O)[C@@H](O[C@@H]2[C@@H](O*O[C@@H]3[C@@H](O[C@@H]4[C@H](O)[C@@H](O[C@@H]5[C@H](O)[C@@H](O[C@@H]6[C@@H](O[C@@H]7[C@@H](O[C@@H]8[C@H](O)[C@@H](O[C@@H]9[C@H](O)[C@@H](O[C@@H]%10[C@@H](O[C@@H]%11[C@@H](O[C@@H]%12[C@H](O)[C@@H](O[C@@H]%13[C@H](O)[C@@H](O[C@@H]%14[C@@H](O[C@@H]%15[C@@H](O[C@@H]%16[C@H](O)[C@@H](O[C@@H]%17[C@H](O)[C@@H](O[C@H]%18[C@H](O)[C@@H](CO)O[C@H](OP(=O)([O-])OP(=O)([O-])OC/C=C(/C)CC/C=C(/C)CC/C=C(/C)CC/C=C(/C)CC/C=C(/C)CC/C=C(/C)CC/C=C(/C)CC/C=C(/C)CC/C=C(\C)CC/C=C(\C)CCC=C(C)C)[C@@H]%18NC(C)=O)O[C@H](CO)[C@H]%17O)O[C@H](CO)[C@H]%16O)O[C@H](CO)[C@@H](O)[C@@H]%15O)O[C@H](CO)[C@@H](O)[C@@H]%14O)O[C@H](CO)[C@H]%13O)O[C@H](CO)[C@H]%12O)O[C@H](CO)[C@@H](O)[C@@H]%11O)O[C@H](CO)[C@@H](O)[C@@H]%10O)O[C@H](CO)[C@H]9O)O[C@H](CO)[C@H]8O)O[C@H](CO)[C@@H](O)[C@@H]7O)O[C@H](CO)[C@@H](O)[C@@H]6O)O[C@H](CO)[C@H]5O)O[C@H](CO)[C@H]4O)O[C@H](CO)[C@@H](O)[C@@H]3O)O[C@H](CO)[C@@H](O)[C@@H]2O)O[C@H](CO)[C@H]1O

Synonyms: 3-O-methylphospho-alpha-D-Man-(1->2)-alpha-D-Man-(1->2)-[alpha-D-Man-(1->3)-alpha-D-Man-(1->3)-alpha-D-Man-(1->2)-alpha-D-Man-(1->2)]n-[alpha-D-Man-(1->3)]3-alpha-D-GlcNAc-diphospho-ditrans,octacis-undecaprenol; Escherichia coli serotype O:9a O antigen; Klebsiella pneumoniae serotype O3 O antigen

MetaCyc CPD-15546

Formed in:
- S-Adenosyl-L-methionine + 3-O-phospho-alpha-D-Man-(1->2)-alpha-D-Man-(1->2)-alpha-D-Man-(1->3)-alpha-D-Man-(1->3)-[alpha-D-Man-(1->2)-alpha-D-Man-(1->2)-alpha-D-Man-(1->3)-alpha-D-Man-(1->3)]n-alpha-D-Man-(1->3)-alpha-D-Man-(1->3)-alpha-D-GlcNAc-diphospho-ditrans,octacis-undecaprenol <=> S-Adenosyl-homocysteine + 3-O-methylphospho-alpha-D-Man-(1->2)-alpha-D-Man-(1->2)-alpha-D-Man-(1->3)-alpha-D-Man-(1->3)-[alpha-D-Man-(1->2)-alpha-D-Man-(1->2)-alpha-D-Man-(1->3)-alpha-D-Man-(1->3)]n-alpha-D-Man-(1->3)-alpha-D-Man-(1->3)-alpha-D-GlcNAc-diphospho-ditrans,octacis-undecaprenol (rxn44947, EC 2.1.1.294)
- H2O [inside] + ATP [inside] + 3-O-methylphospho-alpha-D-Man-(1->2)-alpha-D-Man-(1->2)-alpha-D-Man-(1->3)-alpha-D-Man-(1->3)-[alpha-D-Man-(1->2)-alpha-D-Man-(1->2)-alpha-D-Man-(1->3)-alpha-D-Man-(1->3)]n-alpha-D-Man-(1->3)-alpha-D-Man-(1->3)-alpha-D-GlcNAc-diphospho-ditrans,octacis-undecaprenol [inside] => ADP [inside] + Phosphate [inside] + H+ [inside] + 3-O-methylphospho-alpha-D-Man-(1->2)-alpha-D-Man-(1->2)-alpha-D-Man-(1->3)-alpha-D-Man-(1->3)-[alpha-D-Man-(1->2)-alpha-D-Man-(1->2)-alpha-D-Man-(1->3)-alpha-D-Man-(1->3)]n-alpha-D-Man-(1->3)-alpha-D-Man-(1->3)-alpha-D-GlcNAc-diphospho-ditrans,octacis-undecaprenol [outside] (rxn59355)